MNXR181328: alcohol dehydrogenase [NAD(P)+]

Reaction: NADH + (S)-(-)-citronellal = (+)-thujan-3-ol + NAD(+)
Not balanced or not checked.
Compounds:
- NADH (MNXM10; chebi:57945), C21H27N7O14P2, charge -2, SMILES NC(=O)C1=CN([C@@H]2O[C@H](COP(=O)([O-])OP(=O)([O-])OC[C@H]3O[C@@H](N4C=NC5=C4N=CN=C5N)[C@H](O)[C@@H]3O)[C@@H](O)[C@H]2O)C=CC1
- (S)-(-)-citronellal (MNXM6560; chebi:368), C10H18O, charge 0, SMILES CC(C)=CCC[C@H](C)CC=O
- (+)-thujan-3-ol (MNXM733875; metacycM:CPD-13995), C10H18O, charge 0, SMILES CC(C)[C@]12C[C@H](O)[C@@H](C)[C@@H]1C2
- NAD(+) (MNXM8; chebi:57540), C21H26N7O14P2, charge -1, SMILES NC(=O)C1=CC=C[N+]([C@@H]2O[C@H](COP(=O)([O-])OP(=O)([O-])OC[C@H]3O[C@@H](N4C=NC5=C4N=CN=C5N)[C@H](O)[C@@H]3O)[C@@H](O)[C@H]2O)=C1
EC numbers: 1.1.1.71 (alcohol dehydrogenase [NAD(P)(+)])

The same reaction in each source database:
- ModelSEED rxn35993 (alcohol dehydrogenase [NAD(P)+]; ALCOHOL-DEHYDROGENASE-NADP+-RXN.c.metaexp.CPD-13995_CPD-7986_NAD_NADH; alcohol dehydrogenase [NAD(P)]; alcohol:NAD(P)+ oxidoreductase; aldehyde reductase (NADPH/NADH); retinal reductase): NAD + H+ + (+)-Thujan-3-ol = NADH + (S)-(-)-Citronellal
